Regulon: T-box(Ile) regulon
Species: Streptococcus pneumoniae TIGR4
Database: RegPrecise 3
Biological process: Amino acid metabolism
Effector: Ile-tRNA
Regulator family: RF00230
Regulog: T-box(Ile) - Streptococcaceae
Regulator type: RNA regulatory element
Size: 1 genes in 1 operons
Method: comparative genomics reconstruction; positions are relative to the first gene's start codon

Regulated operons:
Operon ileS
  Element: GAAATATTCTGAGAA... at -252 (score 89.4)
  ileS (SP_1659): Isoleucyl-tRNA synthetase (EC 6.1.1.5)
